ferredoxin:NADP+ oxidoreductase
KEGG reaction R01195

Equation
2 Reduced ferredoxin + NADP+ + H+ <=> 2 Oxidized ferredoxin + NADPH

Compounds
NADPH (C00005, C21H30N7O17P3)
NADP+ (C00006, C21H29N7O17P3)
H+ (C00080, H)
Reduced ferredoxin (C00138)
Oxidized ferredoxin (C00139)

Substrate-product pairs
NADPH / NADP+ (RC00001)

Enzymes
ferredoxin---NADP+ reductase (EC 1.18.1.2)

Cross-references
RHEA: 20128
